Automatic matches of the figure's words to Homo sapiens gene names (unchecked): WDTC1, MFAP1

Caption: Proposed biosynthetic and metabolic pathway for cytokinins.The proposed biosynthesis of zeatin tri-/diphosphate in Arabidopsis is shown on the left side of the figure. Both ADP and ATP are likely substrates for the plant IPT enzyme, and these and their di- and tri-phosphate derivatives are indicted together (e. g. ATP/ADP). The biosynthesis of cytokinins in bacteria (e.g. Agrobacterium) is compared next to it. Several possible modifications and the degradation of zeatin are shown on the right side. The diagram only depicts reactions that are described in the text; cytokinin metabolism is more complex than the pathways shown (see ). See text for more details.
Paper: Cytokinins. Joseph J. Kieber. Arabidopsis Book. 2002;1:e0063. PMC3243406, F2
Pathway figure: Proposed biosynthetic and metabolic pathway for cytokinins.The proposed biosynthesis of zeatin tri-/diphosphate in Arabidopsis is shown on the left side of the figure
